Organism: Mus musculus
Source: miRTarBase
Content: experimentally tested microRNA to target interactions; genes are those of the organism named

Weak evidence from HITS-CLIP聽, PMID 24038734 (1):
- Hmox1 (heme oxygenase 1)

microRNA: hsa-miR-7843-5p
